MNXR121073: cholest-4-en-3-one 26-monooxygenase [(25R)-3-oxocholest-4-en-26-oate forming]

Reaction: 6 a reduced ferredoxin [iron-sulfur] cluster (MNXM169) + 5 H(+) (MNXM1) + cholesterol (MNXM726122) + 3 O2 (MNXM735438) = 6 an oxidized ferredoxin [iron-sulfur] cluster (MNXM178) + (25R)-3beta-hydroxy-5-cholestenoate (MNXM46558) + 4 H2O (WATER)
Mass and charge balanced.
EC numbers: 1.14.15.28 (cholest-4-en-3-one 26-monooxygenase [(25R)-3-oxocholest-4-en-26-oate forming])

The same reaction in each source database:
- MetaCyc RXN-17659: cholesterol + 6 a reduced ferredoxin [iron-sulfur] cluster + 5 H+ + 3 dioxygen => (25R)-3beta-hydroxycholest-5-en-26-oate + 6 an oxidized ferredoxin [iron-sulfur] cluster + 4 H2O
